ATG7: pathway-derived functional interactions
Reactome functional interaction network. Organism: Homo sapiens.

- ATG7 is functionally linked, without direction, to [same complex, shared input] ATG10, ATG12, ATG3.
- ATG7 is functionally linked, without direction, to [shared input] GABARAP, GABARAPL1, GABARAPL2, MAP1LC3A, MAP1LC3B, MAP1LC3C.